# arginine---tRNA ligase
EC 6.1.1.19
Class: Ligases > Forming carbon-oxygen bonds > Ligases forming aminoacyl-tRNA and related compounds
Systematic name: L-arginine:tRNAArg ligase (AMP-forming)
Also called: arginyl-tRNA synthetase; arginyl-transfer ribonucleate synthetase; arginyl-transfer RNA synthetase; arginyl transfer ribonucleic acid synthetase; arginine-tRNA synthetase; arginine translase

[Reaction]
- ATP + L-arginine + tRNAArg = AMP + diphosphate + L-arginyl-tRNAArg

[Reactions in KEGG]
- ATP + L-Arginine + tRNA(Arg) <=> AMP + Diphosphate + L-Arginyl-tRNA(Arg) (R03646)

[Substrates]
- ATP; L-arginine; tRNA(Arg)

[Products]
- AMP; diphosphate; L-arginyl-tRNA(Arg)

[Pathways]
- Aminoacyl-tRNA biosynthesis (map00970)

[Orthologs]
- arginyl-tRNA synthetase (RARS, argS, K01887): human RARS2, RARS1; budding yeast RRS1, MSR1; Arabidopsis AT1G66530, emb1027; E. coli argS

[History]
- EC 6.1.1.19 created 1972

[References]
- ALLENDE CC and ALLENDE JE. PURIFICATION AND SUBSTRATE SPECIFICITY OF ARGINYL-RIBONUCLEIC ACID SYNTHETASE FROM RAT LIVER. J Biol Chem 239:1102-6 (1964) PMID:14165914
- Mehler AH and Mitra SK. The activation of arginyl transfer ribonucleic acid synthetase by transfer ribonucleic acid. J Biol Chem 242:5495-9 (1967) PMID:12325365
- Mitra SK and Mehler AH. The arginyl transfer ribonucleic acid synthetase of Escherichia coli. J Biol Chem 242:5490-4 (1967) PMID:12325364
